3,4-AHBA (cpd08897) in ModelSEED biochemistry

formula C7H6NO3, charge -1, mass 152.0; SMILES Nc1cc(C(=O)[O-])ccc1O; InChIKey MRBKRZAPGUCWOS-UHFFFAOYSA-M

Synonyms: 3-Amino-4-hydroxybenzoate; 3-Amino-4-hydroxybenzoic acid; 3-amino-4-hydroxybenzoate; 3-amino-4-hydroxybenzoate anion; 3-amino-4-hydroxybenzoic acid; 5-amino saliciylic acid

KEGG C12115; MetaCyc CPD-14873; ChEBI 60005

Formed in:
- Glycerone-phosphate + L-Aspartate4-semialdehyde => 2 H2O + Phosphate + H+ + 3,4-AHBA (rxn15774)
- 2-Amino-4,5-dihydroxy-6-oxo-7-(phosphonooxy)heptanoate => 2 H2O + Phosphate + H+ + 3,4-AHBA (rxn40262, EC 4.1.99.20)
- 2-amino-4,5-dihydroxy-6-one-heptanoate 7-phosphate => 2 H2O + Phosphate + H+ + 3,4-AHBA (rxn47821, EC 4.1.99.20)
Consumed in:
- 2 O2 + H+ + Acetylcysteine + 2 3,4-AHBA => 4 H2O + CO2 + Grixazone B (rxn40454, EC 1.10.3.15)
- Acetyl-CoA + 3,4-AHBA <=> CoA + 3-acetylamino-4-hydroxybenzoate (rxn45313)
- ATP + H+ + 3,4-AHBA <=> PPi + 3-amino-4-hydroxybenzoate-adenylate (rxn45848, EC 2.7.7.M8)
- ATP + H+ + 3,4-AHBA + NADH-P-OR-NOP <=> PPi + AMP + 3-amino-4-hydroxybenzaldehyde + NAD-P-OR-NOP (rxn46069)
- NADPH + O2 + H+ + 3,4-AHBA => H2O + NADP + 3-amino-2,4-dihydroxybenzoate (rxn56640)